# beta-D-Glucuronoside
KEGG compound C03033
Also called: O-beta-D-Glucuronoside; Glucuronide; beta-D-Glucuronide

Properties:
* Formula: C6H9O7R

Reactions:
* UDP-glucuronate + ROH <=> UDP + beta-D-Glucuronoside (R01383, EC 2.4.1.17)
* H2O + beta-D-Glucuronoside <=> D-Glucuronate + Alcohol (R01478, EC 3.2.1.31)
* 3-O-beta-D-Glucosyl-beta-D-glucuronoside + Orthophosphate <=> beta-D-Glucuronoside + D-Glucose 1-phosphate (R13125, EC 2.4.1.392)

Pathways:
* Pentose and glucuronate interconversions (map00040)
* Ascorbate and aldarate metabolism (map00053)
* Metabolic pathways (map01100)
* Biosynthesis of cofactors (map01240)
* Bile secretion (map04976)

Modules:
* Glucuronate pathway (uronate pathway) (M00014)
* Ascorbate biosynthesis, animals, glucose-1P => ascorbate (M00129)

Comment:
* Generic compound in reaction hierarchy

Cross-references:
* PubChem: 5938
